Curated chemical-gene interactions, Comparative Toxicogenomics Database
Organism: Homo sapiens

Interactions in context:
- [Hydrogen Peroxide results in increased activity of MPO protein] which results in increased oxidation of and results in increased susceptibility to the compound (PMID 28754375)

Effects on cell and tissue processes:
- the compound results in increased positive regulation of cell death, in HL-60 Cells (PMID 28754375)
- [the compound results in increased susceptibility to Hydrogen Peroxide] which results in increased positive regulation of cell death, in HL-60 Cells (PMID 28754375)
- [Hydrogen Peroxide results in increased susceptibility to the compound] which results in increased positive regulation of cell death, in HL-60 Cells (PMID 28754375)
- [Hydrogen Peroxide results in increased susceptibility to the compound] which results in decreased positive regulation of mitochondrial membrane potential, in HL-60 Cells (PMID 28754375)
- [epigallocatechin gallate affects regulation of cellular metabolic process] which results in decreased abundance of the compound, in HT29 Cells (PMID 32512070)

Compound: 5-hydroxyindomethacin (MeSH C034674)
